11-Dehydrocorticosterone (cpd03270) in ModelSEED biochemistry

formula C21H28O4, charge 0, mass 344.0; SMILES CC12CCC(=O)C=C1CCC1C2C(=O)CC2(C)C(C(=O)CO)CCC12; InChIKey FUFLCEKSBBHCMO-UHFFFAOYSA-N

KEGG C05490

Formed in:
- NAD + Corticosterone <=> NADH + H+ + 11-Dehydrocorticosterone (rxn02717, EC 1.1.1.-)
- NADP + Corticosterone <=> NADPH + H+ + 11-Dehydrocorticosterone (rxn02718, EC 1.1.1.146)
- 21-Hydroxy-5beta-pregnane-3,11,20-trione + A <=> 11-Dehydrocorticosterone + AH2 (rxn06796, EC 1.3.99.6)
- 21-Hydroxy-5beta-pregnane-3,11,20-trione => 2 H+ + 11-Dehydrocorticosterone (rxn15895)